Enzyme: CDK9
Species: Mus musculus
Database: iPTMnet
Note: the organism is that of the substrates

Substrates (phosphorylation sites) (1):
- Kat5 (K(lysine) acetyltransferase 5): S90 (UniProt); PMID 30297459
